Pathway figure: Putative major pathways of anaerobic energy metabolism in the organelle of mitochondrial origin in Blastocystis hominis, a protozoan parasite and a common inhabitant of the human gastrointestinal tract
Paper: Biochemistry and Evolution of Anaerobic Energy Metabolism in Eukaryotes. Miklós Müller, et al. Microbiol Mol Biol Rev. 2012 Jun;76(2):444-495. PMC3372258, F17

Caption: Putative major pathways of anaerobic energy metabolism in the organelle of mitochondrial origin in Blastocystis hominis, a protozoan parasite and a common inhabitant of the human gastrointestinal tract. The map is redrawn based on data reported previously (). The conversion of pyruvate to acetyl-CoA is carried out by pyruvate:NADP+ oxidoreductase (PNO) (), the same fusion protein found in Euglena gracilis. The transformation of acetyl-CoA to acetate leads to the synthesis of ATP via substrate-level phosphorylation. The alternative oxidase might help Blastocystis cope with oxygen stress conditions in the host intestine and prevent the formation of reactive oxygen species. Hydrogen production has not yet been shown for Blastocystis (as indicated by a question mark), although [Fe]-Hyd localizes to the organelle (). In this sense, the mitochondria of Blastocystis resemble the hydrogen-producing mitochondria found in the ciliate Nyctotherus ovalis and represent another example demonstrating that mitochondria and hydrogenosomes utilize a common enzyme toolkit. The question mark indicates another possible pathway (, , ). Abbreviations: CI, respiratory complex I; Q?, quinone (of an uncertain nature); AOX, alternative oxidase; [2B, C], acetate:succinate CoA-transferase (members of subfamilies 1B and 1C [] are present in the genome); [3], succinyl-CoA synthetase; [4], hydrogenase; [5], malic enzyme; [7], pyruvate:NADP+ oxidoreductase; [9], pyruvate kinase; [11], malate dehydrogenase; [12], lactate dehydrogenase; [17], phosphoenolpyruvate carboxykinase (GTP dependent). The photograph shows Blastocystis sp. at the trophozoite stage, with a length of ca. 35 μm. (Photograph courtesy of C. G. Clark, London School of Hygiene and Tropical Medicine, London, United Kingdom.)
